Organism: Homo sapiens
Source: CPAD, pathway

Members (103):
AURKA, BCAT1, CASC2, CBX7, CDK8, CEMIP, CISD2, CTCFL, CUL4B, CXCL12, CXCR4, DDT, DKK3, DKK4, EFEMP1, EFEMP2, EIF3D, EPHA2, EZH2, FBP1, FBXL20, FOXH1, FOXO1, FOXP3, FRAT1, FZD1, FZD7, GDF2, GOLPH3, GPNMB, HEPACAM, HMGA1, HMGA2, HMGB3, HNF4A, HOXA13, HOXB5, IQGAP1, ITCH, KLK4, KPNB1, KRAS, LGALS3, LGR5, LHX6, LINC00052, MED19, MEF2D, MSI2, MT1H
MTDH, NES, NGF, NGFR, NLRC5, NRBP1, NTS, PCDH20, PHF21B, PIN1, PKM, PLK1, PORCN, PPARG, PRC1, PRDM1, PRKCD, PRRX1, PYGO2, RARG, RNF146, SALL4, SFRP2, SMARCA5, SNAI2, SOST, SOX1, SOX14, SOX17, SOX9, SRXN1, ST6GAL1, TFPI, TGFB1, TMEM8B, TNFAIP8L2, TRABD2B, TRAF4, TRIM24, TRIM29, UBE2C, UBE3C, UPK1B, USP39, VEGFA, VGLL4, WNT10A, WNT10B, WNT2, WNT7A
XRCC6, YBX1, YEATS4

Category: Wnt/beta-catenin signaling pathway